EC 2.3.2.2: gamma-glutamyltransferase (BRENDA) (part 14 of 15)
Reaction: a (5-L-glutamyl)-peptide + an amino acid = a peptide + a 5-L-glutamyl amino acid

Protein in Rattus norvegicus Wistar: Wistar [Ding 1980, Horiuchi 1980, Takahashi 1982]
Substrates and products in Rattus norvegicus Wistar: (5-L-glutamyl)-peptide + acceptor + H+ -> peptide + 5-L-glutamyl amino acid [Ding 1980, Takahashi 1982]; 5-L-glutamyl-7-amido-4-methylcoumarin + glycylglycine -> 7-amino-4-methylcoumarin + 5-L-glutamyl-glycylglycine [Ding 1980]; (5-L-glutamyl)-peptide + acceptor + H+ -> peptide + 5-L-glutamyl amino acid (donor: GSH S-substituted derivatives) [Horiuchi 1980]; (5-L-glutamyl)-peptide + acceptor + H+ -> peptide + 5-L-glutamyl amino acid (Glu-donor is 5-L-Glu-4-nitroanilide) [Horiuchi 1980]; (5-L-glutamyl)-peptide + acceptor + H+ -> peptide + 5-L-glutamyl amino acid (Glu-donor is GSH) [Horiuchi 1980]; 5-L-glutamyl-4-nitroanilide + glycylglycine -> 4-nitroaniline + 5-L-glutamylglycylglycine [Horiuchi 1980, Takahashi 1982]; 5-L-glutamyl-4-nitroanilide + 5-L-glutamyl-4-nitroanilide -> 5-L-glutamyl-5-L-glutamyl-4-nitroanilide + 4-nitroaniline [Takahashi 1982]; L-Glu-4-nitroanilide + glutathione -> 4-nitroaniline + 5-L-glutamyl-glutathione [Takahashi 1982]

Protein in Bacillus licheniformis ATCC 14580: ggt (Q65KZ6) [Chang 2010, Lee 2017]
Natural substrates and products in Bacillus licheniformis ATCC 14580: a (5-L-glutamyl)-peptide + an amino acid -> a peptide + a 5-L-glutamyl amino acid [Lee 2017]
Substrates and products in Bacillus licheniformis ATCC 14580: 5-L-glutamyl-2-naphthylamide + glycylglycine -> 5-L-glutamyl-glycylglycine + 2-naphthylamine [Chang 2010]; 5-L-glutamyl-4-nitroanilide + glycylglycine -> 5-L-glutamyl-glycylglycine + 4-nitroaniline [Chang 2010]; the enzyme must undergo autocatalytic processing before it has enzymatic activity [Chang 2010]; L-gamma-glutamyl-4-nitroanilide + glycylglycine -> 4-nitroaniline + 5-L-glutamyl-glycylglycine (best substrate) [Lee 2017]; L-gamma-glutamyl-4-nitroanilide + L-arginine -> 4-nitroaniline + 5-L-glutamyl-L-arginine [Lee 2017]; L-gamma-glutamyl-4-nitroanilide + L-asparagine -> 4-nitroaniline + 5-L-glutamyl-L-asparagine [Lee 2017]; substrate specificity for gamma-glutamyl acceptors with L-gamma-glutamyl-4-nitroanilide as gamma-glutamyl donor, overview. No activity with glycine [Lee 2017]

Protein in Bacillus licheniformis ER15: A9YTT0 [Bindal 2017, Bindal 2016]
Natural substrates and products in Bacillus licheniformis ER15: a (5-L-glutamyl)-peptide + an amino acid -> a peptide + a 5-L-glutamyl amino acid [Bindal 2017, Bindal 2016]
Substrates and products in Bacillus licheniformis ER15: L-gamma-glutamyl-4-nitroanilide + glycylglycine -> 4-nitroaniline + 5-L-glutamyl-glycylglycine [Bindal 2017]; L-glutamine + ethylamine -> NH3 + gamma-glutamylethylamine (formation of gamma-glutamylethylamine (L-theanine)) [Bindal 2017]; GGT is known to catalyze three types of reactions: (a) transpeptidation- when the acceptor is an NH2- group containing compound to which GGT can transfer the gamma-glutamyl moiety, (b) hydrolysis- when gamma-glutamyl moiety is transferred to a water molecule and glutamic acid is released as a product and (c) auto-transpeptidation- when the free NH2- group of a donor acts as an acceptor itself. Amino acid acceptor substrate specificity, overview [Bindal 2017]; L-gamma-glutamyl-4-nitroanilide + ethylamine -> 4-nitroaniline + 5-L-glutamyl-ethylamine [Bindal 2016]; L-gamma-glutamyl-4-nitroanilide + glycine -> 4-nitroaniline + 5-L-glutamyl-glycine [Bindal 2016]; L-gamma-glutamyl-4-nitroanilide + glycylglycine -> 4-nitroaniline + 5-L-glutamyl-glycylglycine (best substrate) [Bindal 2016]; both free and immobilized enzymes specifically convert glutamine to glutamic acid in a mixture of amino acids [Bindal 2016]

Protein in Bacillus licheniformis DSM 13: Q62WE3 [Lin 2016]; ggt (Q65KZ6) [Lee 2017]
Natural substrates and products in Bacillus licheniformis DSM 13: a (5-L-glutamyl)-peptide + an amino acid -> a peptide + a 5-L-glutamyl amino acid [Lin 2016, Lee 2017]
Substrates and products in Bacillus licheniformis DSM 13: a (5-L-glutamyl)-peptide + an amino acid -> a peptide + a 5-L-glutamyl amino acid (the binding of L-glutamate occurs in a concave site lined by residues Arg109,Thr399, Glu438, Asp441, Ser460, Ser461, Gly481, and Gly482) [Lin 2016]; L-gamma-glutamyl-4-nitroanilide + glycylglycine -> 4-nitroaniline + 5-L-glutamyl-glycylglycine [Lin 2016]; L-gamma-glutamyl-4-nitroanilide + glycylglycine -> 4-nitroaniline + 5-L-glutamyl-glycylglycine (best substrate) [Lee 2017]; L-gamma-glutamyl-4-nitroanilide + L-arginine -> 4-nitroaniline + 5-L-glutamyl-L-arginine [Lee 2017]; L-gamma-glutamyl-4-nitroanilide + L-asparagine -> 4-nitroaniline + 5-L-glutamyl-L-asparagine [Lee 2017]; substrate specificity for gamma-glutamyl acceptors with L-gamma-glutamyl-4-nitroanilide as gamma-glutamyl donor, overview. No activity with glycine [Lee 2017]

Protein in Blighia sapida: studied in [Kean 1980]
Substrates and products in Blighia sapida: hypoglycin A + GSH -> hypoglycin B + cysteinylglycine [Kean 1980]
Source tissue in Blighia sapida: leaf [Kean 1980]; pericarp [Kean 1980]; seed [Kean 1980]
Molecular weight in Blighia sapida: 12500 Da (SDS-PAGE) [Kean 1980]
Purification in Blighia sapida: salt fractionation and gel filtration on Biogel P-10 and P-200 [Kean 1980]
Names used in Blighia sapida: gamma-glutamyl transpeptidase [Kean 1980]

Protein in Marthasterias glacialis: studied in [Glynn 1985]
Substrates and products in Marthasterias glacialis: (5-L-glutamyl)-peptide + acceptor + H+ -> peptide + 5-L-glutamyl amino acid [Glynn 1985]
Source tissue in Marthasterias glacialis: pyloric region (pyloric cecum) [Glynn 1985]
Molecular weight in Marthasterias glacialis: 229000 Da [Glynn 1985]
pH optimum in Marthasterias glacialis: 5 (hydrolase reaction) [Glynn 1985]; 9.2 (transfer reaction) [Glynn 1985]

Protein in Canis lupus familiaris: studied in [Minato 1979]
Substrates and products in Canis lupus familiaris: (5-L-glutamyl)-peptide + acceptor + H+ -> peptide + 5-L-glutamyl amino acid [Minato 1979]; 5-L-glutamyl-4-nitroanilide + glycylglycine -> 4-nitroaniline + 5-L-glutamylglycylglycine [Minato 1979]
Inhibitors (-) in Canis lupus familiaris: 5-L-glutamyl-2-(2-carboxyphenyl)hydrazine [Minato 1979]
Ki in Canis lupus familiaris: 0.0057 mM for 5-L-glutamyl-2-(2-carboxyphenyl)hydrazine [Minato 1979]
Source tissue in Canis lupus familiaris: kidney [Minato 1979]

Protein in Penicillium roqueforti IFO 4622: studied in [Tomita 1990]
Substrates and products in Penicillium roqueforti IFO 4622: (5-L-glutamyl)-peptide + acceptor + H+ -> peptide + 5-L-glutamyl amino acid (concurrent reaction: hydrolase reaction with H2O as acceptor) [Tomita 1990]; (5-L-glutamyl)-peptide + acceptor + H+ -> peptide + 5-L-glutamyl amino acid (concurrent reaction: autotranspeptidation with another donor molecule as acceptor) [Tomita 1990]; (5-L-glutamyl)-peptide + acceptor + H+ -> peptide + 5-L-glutamyl amino acid (acceptor specificity, overview) [Tomita 1990]; 5-L-glutamyl-4-nitroanilide + glycylglycine -> 4-nitroaniline + 5-L-glutamylglycylglycine [Tomita 1990]; 5-L-glutamyl-4-nitroanilide + L-cystine -> 4-nitroaniline + 5-L-glutamyl-L-cystine [Tomita 1990]

Protein in Bacillus subtilis NX-2: studied in [Wu 2006]
Substrates and products in Bacillus subtilis NX-2: 5-L-glutamyl-4-nitroanilide + Arg -> 4-nitroaniline + 5-L-glutamyl-Arg (113.6% of the activity with Gly-Gly) [Wu 2006]; 5-L-glutamyl-4-nitroanilide + Asn -> 4-nitroaniline + 5-L-glutamyl-Asn (39.3% of the activity with Gly-Gly) [Wu 2006]; 5-L-glutamyl-4-nitroanilide + Asp -> 4-nitroaniline + 5-L-glutamyl-Asp (4.5% of the activity with Gly-Gly) [Wu 2006]; 5-L-glutamyl-4-nitroanilide + Gly -> 4-nitroaniline + 5-L-glutamyl-Gly (33.2% of the activity with Gly-Gly) [Wu 2006]; 5-L-glutamyl-4-nitroanilide + Gly-Gly -> 4-nitroaniline + 5-L-glutamyl-Gly-Gly [Wu 2006]

Protein in Bacillus pumilus A8: originating from Lake Bogoria [Moallic 2006]
Substrates and products in Bacillus pumilus A8: 5-L-glutamyl-4-nitroanilide + Ala-Ala-Ala -> 4-nitroaniline + 5-L-glutamyl-Ala-Ala-Ala [Moallic 2006]; 5-L-glutamyl-4-nitroanilide + Arg -> 4-nitroaniline + 5-L-glutamyl-Arg [Moallic 2006]; 5-L-glutamyl-4-nitroanilide + Gly-Gly -> 4-nitroaniline + 5-L-glutamyl-Gly-Gly [Moallic 2006]; 5-L-glutamyl-4-nitroanilide + Gly-Gly-Ala -> 4-nitroaniline + 5-L-glutamyl-Gly-Gly-Ala [Moallic 2006]; 5-L-glutamyl-4-nitroanilide + Gly-Gly-Gly -> 4-nitroaniline + 5-L-glutamyl-Gly-Gly-Gly [Moallic 2006]

Protein in Bacillus licheniformis ER-15: studied in [Tiwary 2010]
Natural substrates and products in Bacillus licheniformis ER-15: a (5-L-glutamyl)-peptide + an amino acid -> a peptide + a 5-L-glutamyl amino acid [Bindal 2017]
Substrates and products in Bacillus licheniformis ER-15: 5-L-glutamyl-4-nitroanilide + glycylglycine -> 5-L-glutamyl-glycylglycine + 4-nitroaniline [Tiwary 2010]; L-gamma-glutamyl-4-nitroanilide + glycylglycine -> 4-nitroaniline + 5-L-glutamyl-glycylglycine [Bindal 2017]; L-glutamine + ethylamine -> NH3 + gamma-glutamylethylamine (formation of gamma-glutamylethylamine (L-theanine)) [Bindal 2017]; GGT is known to catalyze three types of reactions: (a) transpeptidation- when the acceptor is an NH2- group containing compound to which GGT can transfer the gamma-glutamyl moiety, (b) hydrolysis- when gamma-glutamyl moiety is transferred to a water molecule and glutamic acid is released as a product and (c) auto-transpeptidation- when the free NH2- group of a donor acts as an acceptor itself. Amino acid acceptor substrate specificity, overview [Bindal 2017]

Protein in Corynebacterium glutamicum ATCC 13032 / Corynebacterium glutamicum DSM 20300 / Corynebacterium glutamicum JCM 1318 / Corynebacterium glutamicum LMG 3730 / Corynebacterium glutamicum NCIMB 10025: Cgl0954 (Q8NRT7) [Walter 2016]
Natural substrates and products in Corynebacterium glutamicum ATCC 13032 / Corynebacterium glutamicum DSM 20300 / Corynebacterium glutamicum JCM 1318 / Corynebacterium glutamicum LMG 3730 / Corynebacterium glutamicum NCIMB 10025: a (5-L-glutamyl)-peptide + an amino acid -> a peptide + a 5-L-glutamyl amino acid [Walter 2016]
Substrates and products in Corynebacterium glutamicum ATCC 13032 / Corynebacterium glutamicum DSM 20300 / Corynebacterium glutamicum JCM 1318 / Corynebacterium glutamicum LMG 3730 / Corynebacterium glutamicum NCIMB 10025: L-gamma-glutamyl-4-nitroanilide + glycylglycine -> 4-nitroaniline + 5-L-glutamyl-glycylglycine [Walter 2016]; L-gamma-glutamyl-4-nitroanilide + L-glutamate -> 4-nitroaniline + 5-L-glutamyl-L-glutamate [Walter 2016]; L-gamma-glutamyl-4-nitroanilide + L-glutamine -> 4-nitroaniline + 5-L-glutamyl-L-glutamine [Walter 2016]; L-gamma-glutamyl-4-nitroanilide is a chromogenic substrate. With the isolated recombinant enzyme, it is determined that besides GPNA also the dipeptides gamma-Glu-Glu, gamma-Glu-Gln, gamma-Glu-Met, gamma-Glu-Val, and gamma-Glu-Leu are hydrolyzed, cf. EC 3.4.19.13 [Walter 2016]

Protein in Bacillus amyloliquefaciens SMB469: A0A1S5V3K5 (Bacillus amyloliquefaciens strain SMB469 with high GGT activity is isolated from a Korean traditional fermented soy food, Doenjang) [Lee 2017]
Natural substrates and products in Bacillus amyloliquefaciens SMB469: a (5-L-glutamyl)-peptide + an amino acid -> a peptide + a 5-L-glutamyl amino acid [Lee 2017]
Substrates and products in Bacillus amyloliquefaciens SMB469: L-gamma-glutamyl-4-nitroanilide + glycine -> 4-nitroaniline + 5-L-glutamyl-glycine (very low activity) [Lee 2017]; L-gamma-glutamyl-4-nitroanilide + glycylglycine -> 4-nitroaniline + 5-L-glutamyl-glycylglycine (best substrate) [Lee 2017]; L-gamma-glutamyl-4-nitroanilide + L-arginine -> 4-nitroaniline + 5-L-glutamyl-L-arginine [Lee 2017]; substrate specificity for gamma-glutamyl acceptors with L-gamma-glutamyl-4-nitroanilide as gamma-glutamyl donor, overview. No activity with L-proline, poor activity with glycine [Lee 2017]

Protein in Bacillus licheniformis Gibson 46 / Bacillus licheniformis JCM 2505 / Bacillus licheniformis NBRC 12200 / Bacillus licheniformis NCIMB 9375 / Bacillus licheniformis NRRL NRS-1264: ggt (Q65KZ6) [Lee 2017]
Natural substrates and products in Bacillus licheniformis Gibson 46 / Bacillus licheniformis JCM 2505 / Bacillus licheniformis NBRC 12200 / Bacillus licheniformis NCIMB 9375 / Bacillus licheniformis NRRL NRS-1264: a (5-L-glutamyl)-peptide + an amino acid -> a peptide + a 5-L-glutamyl amino acid [Lee 2017]
Substrates and products in Bacillus licheniformis Gibson 46 / Bacillus licheniformis JCM 2505 / Bacillus licheniformis NBRC 12200 / Bacillus licheniformis NCIMB 9375 / Bacillus licheniformis NRRL NRS-1264: L-gamma-glutamyl-4-nitroanilide + glycylglycine -> 4-nitroaniline + 5-L-glutamyl-glycylglycine (best substrate) [Lee 2017]; L-gamma-glutamyl-4-nitroanilide + L-arginine -> 4-nitroaniline + 5-L-glutamyl-L-arginine [Lee 2017]; L-gamma-glutamyl-4-nitroanilide + L-asparagine -> 4-nitroaniline + 5-L-glutamyl-L-asparagine [Lee 2017]; substrate specificity for gamma-glutamyl acceptors with L-gamma-glutamyl-4-nitroanilide as gamma-glutamyl donor, overview. No activity with glycine [Lee 2017]

Protein in Saccharomyces cerevisiae 1278b: studied in [Penninckx 1985]
Substrates and products in Saccharomyces cerevisiae 1278b: (5-L-glutamyl)-peptide + acceptor + H+ -> peptide + 5-L-glutamyl amino acid (concurrent reaction: hydrolase reaction with H2O as acceptor) [Penninckx 1985]; (5-L-glutamyl)-peptide + acceptor + H+ -> peptide + 5-L-glutamyl amino acid (concurrent reaction: autotranspeptidation with another donor molecule as acceptor) [Penninckx 1985]; (5-L-glutamyl)-peptide + acceptor + H+ -> peptide + 5-L-glutamyl amino acid (Glu-donor is GSH) [Penninckx 1985]; (5-L-glutamyl)-peptide + acceptor + H+ -> peptide + 5-L-glutamyl amino acid (donor specificity, overview) [Penninckx 1985]

Protein in Aspergillus oryzae MA-27-IM: studied in [Tomita 1988]
Substrates and products in Aspergillus oryzae MA-27-IM: (5-L-glutamyl)-peptide + acceptor + H+ -> peptide + 5-L-glutamyl amino acid (concurrent reaction: hydrolase reaction with H2O as acceptor) [Tomita 1988]; (5-L-glutamyl)-peptide + acceptor + H+ -> peptide + 5-L-glutamyl amino acid (best acceptors: free amino acids) [Tomita 1988]; (5-L-glutamyl)-peptide + acceptor + H+ -> peptide + 5-L-glutamyl amino acid (concurrent reaction: autotranspeptidation with another donor molecule as acceptor) [Tomita 1988]; 5-L-glutamyl-4-nitroanilide + glycylglycine -> 4-nitroaniline + 5-L-glutamylglycylglycine [Tomita 1988]

Protein in Schizosaccharomyces pombe: ggt2 (O14194) (GGTII) [Park 2005]
Natural substrates and products in Schizosaccharomyces pombe: the GGTII protein is involved in uptake and regeneration of GSH and indirectly in the response against various agents causing oxidative stress [Park 2005]
Cloning in Schizosaccharomyces pombe: the structural gene encoding GGTII is amplified from the genomic DNA of the fission yeast and ligated into the shuttle vector pRS316 to generate the recombinant plasmid pPHJ02. The Schizosaccharomyces pombe cells harboring plasmid pPHJ02 show about 4fold higher GGT activity in the exponential phase than cells harboring the vector only [Park 2005]
Names used in Schizosaccharomyces pombe: gamma-glutamyl transpeptidase [Park 2005]; GGTII protein [Park 2005]

Natural substrates and products in Aspergillus nidulans FGSC A26: a (5-L-glutamyl)-peptide + an amino acid -> a peptide + a 5-L-glutamyl amino acid [Spitzmüller 2016]
Substrates and products in Aspergillus nidulans FGSC A26: gamma-L-glutamyl-L-cysteinyl-glycine + glycylglycine -> L-cysteinyl-glycine + 5-L-glutamyl-glycylglycine (GSH) [Spitzmüller 2016]; glutathione disulfide + glycylglycine -> L-Cys-Gly + 5-L-glutamyl-glycylglycine (GSSG) [Spitzmüller 2016]; L-gamma-glutamyl-4-nitroanilide + glycylglycine -> 4-nitroaniline + 5-L-glutamyl-glycyl-glycine [Spitzmüller 2016]; the enzyme utilizes Gln, glutathione, and less efficiently oxidized glutathione as gamma-glutamyl donors (beside of gamma-glutamyl-4-nitroanilide) and utilizes amino-acids and peptides (including Glu, Cys, Met, Gly-Gly and Cys-Gly), but not hydroxylamine, as gamma-glutamyl acceptors [Spitzmüller 2016]

Protein in Deinococcus radiodurans: studied in [Saini 2021]
Cloning in Deinococcus radiodurans: expression in Escherichia coli BL21 (DE3) [Saini 2021]
Purification in Deinococcus radiodurans: one-step purfication, Ni-NTA affinity chromatography utilizing C-terminal His6 tag [Saini 2021]
Names used in Deinococcus radiodurans: gamma-glutamyl transpeptidase [Saini 2021]; GGT [Saini 2021]

Protein in Picrophilus oshimae: studied in [Saini 2021]
Cloning in Picrophilus oshimae: expression in Escherichia coli rosetta [Saini 2021]
Purification in Picrophilus oshimae: one-step purfication, Ni-NTA affinity chromatography utilizing C-terminal His6 tag [Saini 2021]
Names used in Picrophilus oshimae: gamma-glutamyl transpeptidase [Saini 2021]; GGT [Saini 2021]

Protein in Oryctolagus cuniculus Fauve de Bourgogne: male, Fauve de Bourgogne strain [Bagrel 1981]
Substrates and products in Oryctolagus cuniculus Fauve de Bourgogne: (5-L-glutamyl)-peptide + acceptor + H+ -> peptide + 5-L-glutamyl amino acid [Bagrel 1981]; 5-L-glutamyl-3-carboxy-4-nitroanilide + glycylglycine -> 5-L-glutamyl-glycylglycine + 3-carboxy-4-nitroaniline [Bagrel 1981]; 5-L-glutamyl-4-nitroanilide + glycylglycine -> 4-nitroaniline + 5-L-glutamylglycylglycine [Bagrel 1981]

Protein in Bacillus sp. (in: Bacteria) KUN-17: studied in [Hwang 1996]
Substrates and products in Bacillus sp. (in: Bacteria) KUN-17: (5-L-glutamyl)-peptide + acceptor + H+ -> peptide + 5-L-glutamyl amino acid (best donor: glutamate) [Hwang 1996]; (5-L-glutamyl)-peptide + acceptor + H+ -> peptide + 5-L-glutamyl amino acid (best acceptors: free amino acids) [Hwang 1996]; (5-L-glutamyl)-peptide + acceptor + H+ -> peptide + 5-L-glutamyl amino acid (acceptor specificity, overview) [Hwang 1996]

Protein in Hordeum vulgare: studied in [Ferretti 2009]
Function in Hordeum vulgare: physiological function (GGT is essential to the recovery of apoplasic glutathione provided exogenously or extruded by oxidative treatment. GGT activity helps to salvage extracellular glutathione and may contribute to redox control of the extracellular environment) [Ferretti 2009]
Localisation in Hordeum vulgare: cell wall (protein is anchored to root cell wall components) [Ferretti 2009]
Source tissue in Hordeum vulgare: root (high activity in root apical region. Protein is anchored to root cell wall components) [Ferretti 2009]

Protein in Bacillus amyloliquefaciens BH072: studied in [Mu 2019]
Natural substrates and products in Bacillus amyloliquefaciens BH072: a (5-L-glutamyl)-peptide + an amino acid -> a peptide + a 5-L-glutamyl amino acid [Mu 2019]
Substrates and products in Bacillus amyloliquefaciens BH072: L-gamma-glutamyl-4-nitroanilide + glycylglycine -> 4-nitroaniline + 5-L-glutamyl-glycylglycine [Mu 2019]; L-glutamine + ethylamine -> NH3 + gamma-glutamylethylamine (GGT transfers the gamma-glutamyl moiety from L-Gln to ethylamine to form the product gamma-glutamylethylamine (L-theanine), product identification by mass spectrometry, optimization of reaction conditions, overview) [Mu 2019]

Protein in Bacillus subtilis NAFM5: Q83XQ6 (NAFM5) [Kimura 2004]
Natural substrates and products in Bacillus subtilis NAFM5: poly(gamma-glutamic acid) + H2O -> D-Glu + L-Glu (the enzyme is involved in the degradation of capsule poly-gamma-glutamate to supply stationary-phase cells with constituent glutamates. Successive hydrolysis from the amino-terminal end) [Kimura 2004]
Substrates and products in Bacillus subtilis NAFM5: poly(gamma-glutamic acid) + H2O -> D-Glu + L-Glu (successive hydrolysis from the amino-terminal end) [Kimura 2004]

Protein in Helicobacter pylori NCTC 11637: and strainNCTC 4 [Gong 2004]
Natural substrates and products in Helicobacter pylori NCTC 11637: (5-L-glutamyl)-peptide + an amino acid -> peptide + 5-L-Glu-Xaa (the enzyme plays an important role on the growth of Helicobacter pylori. Higher GGT activity provides an advantage to the growth of Helicobacter pylori in vitro) [Gong 2004]
Substrates and products in Helicobacter pylori NCTC 11637: (5-L-glutamyl)-peptide + an amino acid -> peptide + 5-L-Glu-Xaa [Gong 2004]

Protein in Neisseria gonorrhoeae: studied in [Takahashi 2005]
Natural substrates and products in Neisseria gonorrhoeae: the ggh gene is a pseudogene that is transcriptionally active but phenotypically silent [Takahashi 2005]
Names used in Neisseria gonorrhoeae: gamma-glutamyl transpeptidase [Takahashi 2005]

Protein in Aphidius ervi: studied in [Falabella 2007]
Source tissue in Aphidius ervi: venom (gamma-glutamyl transpeptidase of Aphidius ervi venom induces apoptosis in the ovaries of host aphids) [Falabella 2007]
Names used in Aphidius ervi: gamma-glutamyl transpeptidase [Falabella 2007]

Protein in Geobacillus thermodenitrificans NG80-2: studied in [Castellano 2010]
Substrates and products in Geobacillus thermodenitrificans NG80-2: glutathione + H2O -> L-cysteinylglycine + L-glutamate (L-glutamate is transferred to H2O, c.f. EC 3.4.19.9) [Castellano 2010]; enzyme does not show any transpeptidase activity [Castellano 2010]

Protein in Helicobacter pylori ATCC 49503: studied in [Ki 2013]
Natural substrates and products in Helicobacter pylori ATCC 49503: (5-L-glutamyl)-peptide + an amino acid -> peptide + a 5-L-glutamyl amino acid [Ki 2013]
Substrates and products in Helicobacter pylori ATCC 49503: 5-L-glutamyl-4-nitroanilide + glycylglycine -> 4-nitroaniline + 5-L-glutamyl-glycylglycine [Ki 2013]

Protein in Pseudomonas nitroreducens IFO12694: ggt (E0D5C2) [Hibi 2019]
Substrates and products in Pseudomonas nitroreducens IFO12694: gamma-glutamyl-4-nitroanilide + hydroxamate -> 4-nitroaniline + gamma-L-glutamylhydroxamate [Hibi 2019]; the gamma-glutamyltranspeptidase (GGT) from Pseudomonas nitroreducens strain IFO12694 (PnGGT) has a unique preference for primary amines as gamma-glutamyl acceptors over standard L-amino acids and peptides, detection of the structural basis of PnGGT's hydrolysis and transpeptidation reactions, overview. Key interactions between three residues Trp385, Phe417, and Trp525 distinguish PnGGT from other GGTs, the aromatic side chains of Trp385, Phe417, and Trp525 are involved in the recognition of acceptor substrates. Local structures of substrate binding sites [Hibi 2019]

Protein in Bacillus velezensis BGSC 10A6 / Bacillus velezensis DSM 23117 / Bacillus velezensis FZB42: ggt (A7Z5E0) [Lee 2017]
Natural substrates and products in Bacillus velezensis BGSC 10A6 / Bacillus velezensis DSM 23117 / Bacillus velezensis FZB42: a (5-L-glutamyl)-peptide + an amino acid -> a peptide + a 5-L-glutamyl amino acid [Lee 2017]
Substrates and products in Bacillus velezensis BGSC 10A6 / Bacillus velezensis DSM 23117 / Bacillus velezensis FZB42: L-gamma-glutamyl-4-nitroanilide + glycylglycine -> 4-nitroaniline + 5-L-glutamyl-glycylglycine [Lee 2017]

Protein in Escherichia coli Novablue: studied in [Yao 2006]
Substrates and products in Escherichia coli Novablue: 5-L-glutamyl-4-nitroanilide + ethylamine -> theanine + 4-nitroaniline [Yao 2006]

Protein in Campylobacter jejuni: studied in [Barnes 2007]
Natural substrates and products in Campylobacter jejuni: although gamma-glutamyltransferase activity of Campylobacter jejuni is not required for initial colonization of 1-day-old chicks, the enzyme is required for persistant colonization of the avian gut [Barnes 2007]

Protein in Picrophilus torridus DSM 9790: Q6KZT2 [Rajput 2012]
Substrates and products in Picrophilus torridus DSM 9790: gamma-L-glutamyl-4-nitroanilide + Gly-Gly -> 4-nitroaniline + gamma-L-glutamyl-Gly-Gly (the enzyme also catalyzes the hydrolase reaction: gamma-L-glutamyl-4-nitroanilide + H2O = L-glutamate + 4-nitroaniline) [Rajput 2012]

Protein in Escherichia coli K12: ggt (P18956) [Saini 2021]
Natural substrates and products in Escherichia coli K12: a (5-L-glutamyl)-peptide + an amino acid -> a peptide + a 5-L-glutamyl amino acid [Kamiyama 2016]

References:
[Glynn 1985] Glynn, B.P.; Johnson, D.B. gamma-Glutamyltransferase from Marthasterias glacialis: purifiication procedures and enzyme characterization (1985), Comp. Biochem. Physiol. B, 80, 941-948.
[Ding 1980] Ding, J.L.; Smith, G.D.; Peters, T.J. The purification of gamma-glutamyltransferase from normal rat liver (1980), Biochem. Soc. Trans., 8, 77.
[Horiuchi 1980] Horiuchi, S.; Inoue, M.; Morino, Y. Latent active site in rat-kidney gamma-glutamyl transpeptidase. The refolding process of the large subunit and characterization of the renatured enzyme (1980), Eur. J. Biochem., 105, 93-102.
[Takahashi 1982] Takahashi, S.; Steinman, H.M.; Ball, D. Purification and characterization of gamma-glutamyltransferase from rat pancreas (1982), Biochim. Biophys. Acta, 707, 66-73.
[Bagrel 1981] Bagrel, D.; Petitclerc, C.; Schiele, F.; Siest, G. Some kinetic properties of gamma-glutamyltransferase from rabbit liver (1981), Biochim. Biophys. Acta, 658, 220-231.
[Minato 1979] Minato, S. Isolation of anthglutin, an inhibitor of gamma-glutamyl transpeptidase from Penicillum oxalicum (1979), Arch. Biochem. Biophys., 192, 235-240.
[Tomita 1990] Tomita, K.; Yano, T.; Tsuchida, T.; Kumagai, H.; Tochikura, T. Purification and properties of gamma-glutamyltranspeptidase from Penicillium roqueforti IFO 4622 (1990), J. Ferment. Bioeng., 70, 128-130.
[Penninckx 1985] Penninckx, M.J.; Jaspers, C.J. Molecular and kinetic properties of purified gamma-glutamyl transpeptidase from yeast (Saccharomyces cerevisiae) (1985), Phytochemistry, 24, 1913-1918.
[Tomita 1988] Tomita, K.; Ito, M.; Yano, T.; Kumagai, H.; Tochikura, T. gamma-Glutamyltranspeptidase activity and the properties of the extracellular glutaminase from Aspergillus oryzae (1988), Agric. Biol. Chem., 52, 1159-1163.
[Hwang 1996] Hwang, S.Y.; Ryang, J.H.; Lim, W.J.; Yoo, I.D.; Oishi, K. Purification and properties of gamma-glutamyl transpeptidase from Bacillus sp. KUN-17 (1996), J. Microbiol. Biotechnol., 6, 238-244.
[Park 2005] Park, H.J.; Moon, J.S.; Kim, H.G.; Kim, I.H.; Kim, K.; Park, E.H.; Lim, C.J. Characterization of a second gene encoding gamma-glutamyl transpeptidase from Schizosaccharomyces pombe (2005), Can. J. Microbiol., 51, 269-275.
[Kimura 2004] Kimura, K.; Tran, L.S.; Uchida, I.; Itoh, Y. Characterization of Bacillus subtilis gamma-glutamyltransferase and its involvement in the degradation of capsule poly-gamma-glutamate (2004), Microbiology, 150, 4115-4123.
[Gong 2004] Gong, M.; Ho, B. Prominent role of gamma-glutamyl-transpeptidase in the growth of Helicobacter pylori (2004), World J. Gastroenterol., 10, 2994-2996.
[Takahashi 2005] Takahashi, H.; Watanabe, H. A gonococcal homologue of meningococcal gamma-glutamyl transpeptidase gene is a new type of bacterial pseudogene that is transcriptionally active but phenotypically silent (2005), BMC Microbiol., 5, 56-56.
[Wu 2006] Wu, Q.; Xu, H.; Zhang, L.; Yao, J.; Ouyang, P. Production, purification and properties of gamma-glutamyltranspeptidase from a newly isolated Bacillus subtilis NX-2 (2006), J. Mol. Catal. B, 43, 113-117.
[Moallic 2006] Moallic, C.; Dabonne, S.; Colas, B.; Sine, J.P. Identification and characterization of a gamma-glutamyl transpeptidase from a thermo-alcalophile strain of Bacillus pumilus (2006), Protein J., 25, 391-397.
[Yao 2006] Yao, Y.F.; Weng, Y.M.; Hu, H.Y.; Ku, K.L.; Lin, L.L. Expression optimization and biochemical characterization of a recombinant gamma-glutamyltranspeptidase from Escherichia coli novablue (2006), Protein J., 25, 431-441.
[Falabella 2007] Falabella, P.; Riviello, L.; Caccialupi, P.; Rossodivita, T.; Teresa Valente, M.; Luisa De Stradis, M.; Tranfaglia, A.; Varricchio, P.; Gigliotti, S.; Graziani, F.; Malva, C.; Pennacchio, F. A gamma-glutamyl transpeptidase of Aphidius ervi venom induces apoptosis in the ovaries of host aphids (2007), Insect Biochem. Mol. Biol., 37, 453-465.
[Barnes 2007] Barnes, I.H.; Bagnall, M.C.; Browning, D.D.; Thompson, S.A.; Manning, G.; Newell, D.G. gamma-Glutamyl transpeptidase has a role in the persistent colonization of the avian gut by Campylobacter jejuni (2007), Microb. Pathog., 43, 198-207.
[Castellano 2010] Castellano, I.; Merlino, A.; Rossi, M.; La Cara, F. Biochemical and structural properties of gamma-glutamyl transpeptidase from Geobacillus thermodenitrificans: An enzyme specialized in hydrolase activity (2010), Biochimie, 92, 464-474.
[Ferretti 2009] Ferretti, M.; Destro, T.; Tosatto, S.C.; La Rocca, N.; Rascio, N.; Masi, A. Gamma-glutamyl transferase in the cell wall participates in extracellular glutathione salvage from the root apoplast (2009), New Phytol., 181, 115-126.
[Tiwary 2010] Tiwary, E.; Gupta, R. Improved catalytic efficiency of a monomeric gamma-glutamyl transpeptidase from Bacillus licheniformis in presence of subtilisin (2010), Biotechnol. Lett., 32, 1137-1141.
[Chang 2010] Chang, H.P.; Liang, W.C.; Lyu, R.C.; Chi, M.C.; Wang, T.F.; Su, K.L.; Hung, H.C.; Lin, L.L. Effects of C-terminal truncation on autocatalytic processing of Bacillus licheniformis gamma-glutamyl transpeptidase (2010), Biochemistry, 75, 919-929.
[Kean 1980] Kean, E.A.; Hare, E.R. gamma-Glutamyl transpeptidase of the ackee plant (1980), Phytochemistry, 19, 199-203.
[Rajput 2012] Rajput, R.; Verma, V.V.; Chaudhary, V.; Gupta, R. A hydrolytic gamma-glutamyl transpeptidase from thermo-acidophilic archaeon Picrophilus torridus: binding pocket mutagenesis and transpeptidation (2012), Extremophiles, 17, 29-41.
[Ki 2013] Ki, M.R.; Yun, N.R.; Hwang, S.Y. Glutamine-induced production and secretion of Helicobacter pylori gamma-glutamyltranspeptidase at low pH and its putative role in glutathione transport (2013), J. Microbiol. Biotechnol., 23, 467-472.
[Kamiyama 2016] Kamiyama, A.; Nakajima, M.; Han, L.; Wada, K.; Mizutani, M.; Tabuchi, Y.; Kojima-Yuasa, A.; Matsui-Yuasa, I.; Suzuki, H.; Fukuyama, K.; Watanabe, B.; Hiratake, J. Phosphonate-based irreversible inhibitors of human gamma-glutamyl transpeptidase (GGT). GGsTop is a non-toxic and highly selective inhibitor with critical electrostatic interaction with an active-site residue Lys562 for enhanced inhibitory activity (2016), Bioorg. Med. Chem., 24, 5340-5352 .
[Bindal 2017] Bindal, S.; Sharma, S.; Singh, T.P.; Gupta, R. Evolving transpeptidase and hydrolytic variants of gamma-glutamyl transpeptidase from Bacillus licheniformis by targeted mutations of conserved residue Arg109 and their biotechnological relevance (2017), J. Biotechnol., 249, 82-90 .
[Spitzmüller 2016] Spitzmüller, Z.; Gonda, S.; Kiss-Szikszai, A.; Vasas, G.; Pocsi, I.; Emri, T. Characterization of extracellular gamma-glutamyl transpeptidase from Aspergillus nidulans (2016), Mycoscience, 57, 400-403 .
[Hibi 2019] Hibi, T.; Imaoka, M.; Shimizu, Y.; Itoh, T.; Wakayama, M. Crystal structure analysis and enzymatic characterization of gamma-glutamyltranspeptidase from Pseudomonas nitroreducens (2019), Biosci. Biotechnol. Biochem., 83, 262-269 .
[Lin 2016] Lin, M.; Chi, M.; Chen, Y.; Wang, T.; Lo, H.; Lin, L. Site-directed mutagenesis of a conserved Asn450 residue of Bacillus licheniformis gamma-glutamyltranspeptidase (2016), Int. J. Biol. Macromol., 91, 416-425 .
[Bindal 2016] Bindal, S.; Gupta, R. Thermo- and salt-tolerant chitosan cross-linked gamma-glutamyl transpeptidase from Bacillus licheniformis ER15 (2016), Int. J. Biol. Macromol., 91, 544-553 .
[Mu 2019] Mu, D.; Li, H.; Chen, Q.; Zhu, J.; Wu, X.; Luo, S.; Zhao, Y.; Wang, L.; Jiang, S.; Li, X.; Zheng, Z. Secretion of Bacillus amyloliquefaciens gamma-glutamyltranspeptidase from Bacillus subtilis and its application in enzymatic synthesis of L-theanine (2019), J. Agric. Food Chem., 67, 14129-14136 .
[Walter 2016] Walter, F.; Grenz, S.; Ortseifen, V.; Persicke, M.; Kalinowski, J. Corynebacterium glutamicum ggtB encodes a functional gamma-glutamyl transpeptidase with gamma-glutamyl dipeptide synthetic and hydrolytic activity (2016), J. Biotechnol., 232, 99-109 .
[Lee 2017] Lee, J.; Lee, J.; Nam, G.; Son, B.; Jang, M.; Lee, S.; Hurh, B.; Kim, T. Heterologous expression and enzymatic characterization of gamma-glutamyltranspeptidase from Bacillus amyloliquefaciens (2017), J. Microbiol., 55, 147-152 .
[Saini 2021] Saini, M.; Kashyap, A.; Bindal, S.; Saini, K.; Gupta, R. Bacterial gamma-glutamyl transpeptidase, an emerging biocatalyst insights into structure-function relationship and its biotechnological applications (2021), Front. Microbiol., 12, 641251.